TBC1D22A (Homo sapiens): relations recorded in Comparative Toxicogenomics Database
Pathway Commons computed the links between genes from records about chemicals. Many just mean that two genes share a chemical or a treatment in the cited papers.

TBC1D22A is affected by 2,2',4,4'-Tetrabromodiphenyl ether [PMID 19095052]; Aflatoxin B2 alpha [PMID 30157460]; Arsenic [PMID 25304211]; CGP 52608 [PMID 28238834]; FR900359 [PMID 37730182]; aflatoxin B1 [PMID 20106945, 21641981, 22100608, 30157460]; aristolochic acid A [PMID 33212167]; benzo[a]pyrene [PMID 19770486, 20064835, 20106945, 21632981, 22316170, 26238291 and 2 more]; benzo[a]pyrene diol epoxide I [PMID 26238291]; benzo[e]pyrene [PMID 30157460]; bisphenol A [PMID 25181051, 31601247, 36232920]; caffeine [PMID 35688186]; carcinogenic agent [PMID 22269147]; cisplatin [PMID 19561079]; coumarin [PMID 35688186]; doxorubicin [PMID 29803840]; formaldehyde [PMID 23649840]; fulvestrant [PMID 31601247]; ivermectin [PMID 32959892]; methapyrilene [PMID 30157460]; mutagen [PMID 22269147]; ozone [PMID 35430440]; paracetamol [PMID 22230336, 33387578]; sodium arsenite [PMID 29301061]; tert-butyl hydroperoxide [PMID 15336504].
TBC1D22A is in a complex with RORA.